 γ-glutamyl-γ-aminobutyrate hydrolase (Gamma-glutamyl-gamma-aminobutyrate hydrolase, puuD, UniProt P76038)

Organism: Escherichia coli K-12
EC: 3.5.1.94
Copies in the complex: 2

Reactions catalysed:
4-(Glutamylamino) butanoate + Water => L-Glutamic acid + γ-Aminobutyric acid
γ-glutamyl-γ-aminobutyrate + Water => γ-Aminobutyric acid + L-Glutamic acid

Function:
Involved in hydrolase activity. Involved in the breakdown of putrescine via hydrolysis of the gamma-glutamyl linkage of gamma-glutamyl-gamma- aminobutyrate.